1-(quinoxalin-6-ylcarbonyl)piperidine
Mus musculus, Comparative Toxicogenomics Database, MeSH C097396

Interactions in context:
- 1-(quinoxalin-6-ylcarbonyl)piperidine inhibits the reaction [Ethanol results in increased expression of BAX protein] (PMID 35181401)
- 1-(quinoxalin-6-ylcarbonyl)piperidine inhibits the reaction [Ethanol results in decreased expression of BDNF protein] (PMID 35181401)
- 1-(quinoxalin-6-ylcarbonyl)piperidine inhibits the reaction [Ethanol results in increased cleavage of CASP3 protein] (PMID 35181401)
- 1-(quinoxalin-6-ylcarbonyl)piperidine inhibits the reaction [Ethanol results in increased expression of IL1B protein] (PMID 35181401)
- 1-(quinoxalin-6-ylcarbonyl)piperidine inhibits the reaction [Ethanol results in increased expression of IL6 protein] (PMID 35181401)
- 1-(quinoxalin-6-ylcarbonyl)piperidine inhibits the reaction [Ethanol results in decreased expression of MAPK1 protein] (PMID 35181401)
- 1-(quinoxalin-6-ylcarbonyl)piperidine inhibits the reaction [Ethanol results in decreased expression of MAPK3 protein] (PMID 35181401)
- 1-(quinoxalin-6-ylcarbonyl)piperidine inhibits the reaction [Ethanol results in decreased expression of NGF protein] (PMID 35181401)
- 1-(quinoxalin-6-ylcarbonyl)piperidine inhibits the reaction [Ethanol results in decreased expression of NTRK2 protein] (PMID 35181401)
